Pathway figure: Schematic representation of the MEP pathway and the carotenoid biosynthetic pathway in P
Paper: Effect of an Introduced Phytoene Synthase Gene Expression on Carotenoid Biosynthesis in the Marine Diatom Phaeodactylum tricornutum. Takashi Kadono, et al. Mar Drugs. 2015 Aug;13(8):5334-5357. PMC4557025, F1

Caption: Schematic representation of the MEP pathway and the carotenoid biosynthetic pathway in P. tricornutum. Modified from Bertrand [], Coesel et al. [], Dambek et al. [], Hemmerlin [], Lohr et al. [], Mikami and Hosokawa [] and Vranová et al. []. DXS: 1-deoxy-d-xylulose 5-phosphate synthase; DXR: 1-deoxy-d-xylulose 5-phosphate reductoisomerase; MCT: 2C-methyl-d-erythritol 4-phosphate cytidyltransferase; CMK: 4-diphosphocytidyl-2C-methyl-d-erythritol kinase; MDS: 2C-methyl-d-erythritol 2,4-cyclodiphosphate synthase; HDS: 1-hydroxy-2-methyl-2-(E)-butenyl 4-diphosphate synthase; HDR: 1-hydroxy-2-methyl-2-(E)-butenyl 4-diphosphate reductase; IDI: isopentenyl diphosphate:dimethylallyl diphosphate isomerase; GGDS: geranylgeranyl diphosphate synthase; PSY: phytoene synthase; PDS: phytoene desaturase; ZDS: ζ-carotene desaturase; CRTISO: carotenoid isomerase; LCYB: lycopene β-cyclase; LUT-like: lutein deficient-like; ZEP: zeaxanthin epoxidase; VDE: violaxanthin de-epoxidase; VDL: violaxanthin de-epoxidase-like; NXS: neoxanthin synthase.
